Pathway figure: Sexual dimorphism in the tryptophan metabolism pathway
Paper: The Involvement of Melatonin in the Dimorphism of Glucose and Lipid Metabolism of Tilapia. Jingkai Qin, et al. Biomolecules. 2026 Jan;16(1). PMC12838915, F3
Candidate Homo sapiens genes, from OCR of the figure and alias matching: DDC, AANAT, ASMT, ACAT2, F2

Caption: Sexual dimorphism in the tryptophan metabolism pathway. Circles represent the metabolites in the pathway: red, higher concentration in females; blue, higher concentration in males; white, no sexual difference. The color of the left semicircle in the circle indicates the difference between F1 and M1, while the right semicircle indicates the difference between F2 and M2
